Transport systems of one family in the Transporter Classification Database (Pore-Forming Toxins (Proteins and Peptides)).

Substrates: molecule
Protein: G3XD49

This is Family 1.C.143 (TC 1.C.143).